Type: protein
Organism: Homo sapiens

Targets:
[this protein] up-regulates MAP2K1 by binding. PMID 15118098
[this protein] up-regulates MAPK3 by binding. PMID 15118098
[this protein] up-regulates MEK1/2 (protein family) by binding. PMID 15118098
[this protein] up-regulates RAF1 by binding. PMID 15118098

Regulator: WDR83
Identifier: Q9BRX9
Protein name: WD repeat domain-containing protein 83